miRNA biogenesis pathway
miRNAs in human cancer. Thalia A. Farazi, et al. J Pathol. ;223(2):102-115. PMC3069496, F1

miRNA biogenesis pathway. miRNAs are transcribed by RNAPII to produce pri-miRNAs. Canonical miRNAs are processed by the endoribonuclease Drosha in partnership with its RBP partner DGCR8; mirtrons are instead processed by the spliceosome. The processed pre-miRNA is transported to the cytoplasm through an export complex consisting of Exportin 5. The pre-miRNA is subsequently processed in the cytoplasm by another endoribonuclease Dicer in partnership with its RBP partner TRBP to form the final 21–23 nucleotide miRNA product. miR-451 is not processed by Dicer but is rather cleaved by Ago2. Mature miRNAs (indicated in red) are then incorporated into Ago 1 through 4 forming miRNPs, also known as miRISC. miRNPs also incorporate other proteins, such as GW182. miRNPs are thought to direct miRNA mediated destabilization (i.e. through interaction with CCR4) or miRNA mediated translational repression (i.e. through interaction with ribosomes) of miRNAs without perfectly complementary mRNA targets. miRISC is thought to direct Ago2 catalyzed target mRNA cleavage of miRNA fully or nearly fully complementary mRNA targets.

Possible Homo sapiens genes, matched automatically to the figure's text: DROSHA, DGCR8, AGO1, AGO4, AGO2, AGO3, CCR4
